Reaction: (R)-camphor (CHEBI:15396) + dioxygen (CHEBI:15379) + di-mu-sulfido-diiron(0) (CHEBI:33739) + 2 hydron (CHEBI:15378) => (+)-exo-5-hydroxycamphor (CHEBI:15398) + water (CHEBI:15377) + di-mu-sulfido-diiron(2+) (CHEBI:33737)

Mechanism proposal 1 (rating 3 of 3): Putidaredoxin donates a single electron to the Fe(III) centre of the heme cofactor, forming Fe(II), which in turn donates the electron to the dioxygen substrate .Putidaredoxin then donates a second electron to the bound peroxo moiety, which initiates a proton transfer relay through Thr252, water, Asp251, Arg186 to bulk solvent. Both Heme and Iron donate single electrons to the bound peroxo moiety, which eliminates water and initiates a proton transfer relay through the same chain as used previously. The iron-bound oxy group abstracts a hydrogen from the camphor substrate. In the final step, the camphor radical initiates a homolytic substitution, hydroxylating the intermediate to form 5-hydroxycamphor. The iron centre accepts a single electron and water displaces the product.
Step 1. When camphor binds, it displaces the axial water ligand and an inversion of the spin state is observed. Putidaredoxin donates a single electron to the Fe(III) centre of the heme cofactor.
Step 2. In a homolytic addition, Fe(II) donates a single electron to the dioxygen substrate.
Step 3. Putidaredoxin donates a second electron to the bound peroxo moiety, which initiates a proton transfer relay through Thr252, water, Asp251, Arg186 to bulk solvent.
Step 4. Iron donates a single electron to the bound peroxo moiety, which eliminates water and initiates a proton transfer relay through Thr252, water, Asp251, Arg186 to bulk solvent.
Step 5. The oxyferryl intermediate (starting state) can be envisioned as the product of an intramolecular single-electron transfer reaction from the porphyrin ligand to a putative Fe(V) centre, to give Fe(IV) moiety and a radicaloid porphyrin ligand [PMID:10698731]. The iron-bound oxy group abstracts a hydrogen from the camphor substrate.
Step 6. The camphor radical initiates a homolytic substitution, hydroxylating the intermediate to form 5-hydroxycamphor. The iron centre accepts a single electron and water displaces the product
Chemical components: unimolecular elimination by the conjugate base, elimination (not covered by the Ingold mechanisms), radical termination, intermediate terminated, electron transfer, radical formation, cofactor used, hydrogen transfer, decoordination from a metal ion, intermediate formation, proton transfer, bimolecular homolytic addition, native state of cofactor regenerated, overall product formed, bimolecular homolytic substitution, coordination to a metal ion, proton relay, redox reaction, electron relay, overall reactant used, native state of enzyme regenerated
References: (PMID:10698731); (PMID:17017800); (PMID:15238007); (PMID:9357977); (PMID:15781454); (PMID:15686372); (PMID:24400737); (PMID:21158478); (PMID:9649301); (PMID:11098139); (PMID:15189165); (PMID:15522298); (PMID:15994329); (PMID:18088124); (PMID:19133773); (PMID:19193991); (PMID:19293375); (PMID:22826259); (PMID:23856620)

Catalytic residues:
- Asp252 (Asp251 in PDB 1yrc chain A, CATH 1.10.630.10): hydrogen bond acceptor, hydrogen bond donor, proton acceptor, proton donor, proton relay
- Thr253 (Thr252 in PDB 1yrc chain A, CATH 1.10.630.10): hydrogen bond acceptor, hydrogen bond donor, proton acceptor, proton donor, proton relay
- Cys358 (Cys357 in PDB 1yrc chain A, CATH 1.10.630.10): electrostatic stabiliser, hydrogen bond acceptor, metal ligand
- Leu359 (Leu358 in PDB 1yrc chain A, CATH 1.10.630.10), main-N: electrostatic stabiliser, hydrogen bond donor
- Gly360 (Gly359 in PDB 1yrc chain A, CATH 1.10.630.10), main-N: electrostatic stabiliser, hydrogen bond donor
- Arg187 (Arg186 in PDB 1yrc chain A, CATH 1.10.630.10): hydrogen bond donor, proton acceptor, proton donor, proton relay

The enzyme is camphor 5-monooxygenase (EC 1.14.15.1), M-CSA entry 133. Reference protein: camC (P00183) of Pseudomonas putida (Arthrobacter siderocapsulatus).
Camphor 5-monooxygenase is involved in the pathway of (R)-camphor degradation, which is part of terpene metabolism. It is a B-class cytochrome P450, one of the cytochrome P450 superfamily of proteins.
